iRhto1108C (BioModels MODEL2408140001): Riboflavin metabolism
Organism: an unnamed organism
12 reactions and 10 genes.
The model assigns no subsystems; reactions are grouped by the KEGG pathway of their KEGG reaction, so a group may be only a fragment of its pathway.

reaction | equation | compartment | EC | gene rule | PMID
DB4PS_c: 3,4-dihydroxy-2-butanone-4-phosphate synthase | D-ribulose 5-phosphate → 2-hydroxy-3-oxobutyl phosphate + formate + H+ | cytoplasm | 4.1.99.12 | RIB3 | -
RBFSa_c: riboflavin synthase | 5-amino-6-(D-ribitylamino)uracil + 2-hydroxy-3-oxobutyl phosphate → 6,7-dimethyl-8-(1-D-ribityl)lumazine + 2 H2O + H+ + phosphate | cytoplasm | 2.5.1.9 | RIB4 | -
RBFSb_c: riboflavin synthase | 2 6,7-dimethyl-8-(1-D-ribityl)lumazine + H+ → 5-amino-6-(D-ribitylamino)uracil + riboflavin | cytoplasm | 2.5.1.9 | RIB5 | -
RBFK_c: riboflavin kinase | ATP + riboflavin → ADP + FMN + H+ | cytoplasm | 2.7.1.26 | FMN1 | -
AFAT_c: FMN adenylyltransferase | ATP + FMN + H+ → FAD + diphosphate | cytoplasm | 2.7.7.2 | FAD1 | -
ACP1_e: acid phosphatase (secreted) | FMN + H2O → phosphate + riboflavin | extracellular | 3.1.3.2 | PHO11 or rt1163 | -
GTPCII2_c: GTP cyclohydrolase II | GTP + 3 H2O → 2,5-diamino-4-hydroxy-6-(5-phosphoribosylamino)pyrimidine + formate + 2 H+ + diphosphate | cytoplasm | 3.5.4.25 | RIB1 | -
DRAPPRy_c: 2,5-diamino-6-ribosylamino-4(3H)-pyrimidinone 5'-phosphate reductase (NADPH) | 2,5-diamino-4-hydroxy-6-(5-phosphoribosylamino)pyrimidine + H+ + NADPH → 2,5-diamino-6-(5-phosphono)ribitylamino-4(3H)-pyrimidinone + NADP(+) | cytoplasm | 1.1.1.302 | RIB7 | -
DHPPDA2_c: 2,5-diamino-6-ribitylamino-4(3H)-pyrimidinone 5'-phosphate deaminase | 2,5-diamino-6-(5-phosphono)ribitylamino-4(3H)-pyrimidinone + H2O + H+ → 5-amino-6-(5-phosphoribitylamino)uracil + ammonium | cytoplasm | 3.5.4.26 | RIB2 | -
PMDPHT_c: pyrimidine phosphatase | 5-amino-6-(5-phosphoribitylamino)uracil + H2O → 5-amino-6-(D-ribitylamino)uracil + phosphate | cytoplasm | 3.1.3.104 | unknown gene | -
RBFK_m: riboflavin kinase | ATP + riboflavin → ADP + FMN + H+ | mitochondrion | 2.7.1.26 | FMN1 | -
FMNAT_m: FMN adenylyltransferase | ATP + FMN + H+ → FAD + diphosphate | mitochondrion | 2.7.7.2 | FAD1 | -

Genes: RIB2, RIB7, RIB3, PHO11, rt1163, FAD1, RIB1, FMN1, RIB4, RIB5